glycine (Homo sapiens): relations recorded in Recon X
Pathway Commons derived these pairs by rule from the database's reactions. Any PMIDs belong to those reactions, and may not test the pair.

glycine is produced from (6R)-5,10-methylenetetrahydrofolate(2-) [PMID 7916605]; (6S)-5,6,7,8-tetrahydrofolate(2-) [PMID 8505317, 8611185, 9038835, 10444331]; 2-amino-3-oxoadipic acid [PMID 7592562]; 2beta,9xi-Dihydroxy-8-oxo-1(10),4,11(13)-germacratrien-12,6alpha-olide [PMID 9355730]; 3-hydroxy-N(6),N(6),N(6)-trimethyl-L-lysine [PMID 627563]; Apotransferrin [PMID 17466261]; FAD [PMID 10444331]; Gly-Leu [PMID 964683, 4074331]; Gly-Phe; Gly-Pro [PMID 2317925, 14580160, 18340504]; L-2-amino-3-oxobutanoic acid [PMID 10712613]; L-Prolinylglycine [PMID 15552267]; L-alanine [PMID 1703535, 9038835, 9783918, 15240345]; L-cysteinylglycine [PMID 6126478, 12675513]; L-serine [PMID 8505317, 8611185, 9038835]; Leu-Gly; N(1)-(5-phospho-D-ribosyl)glycinamide(1-); N-(2-methylbutanoyl)glycine [PMID 3707752]; N-arachidonoylglycinate [PMID 10079066, 10903396]; N-isobutyrylglycine [PMID 3707752]; N-isovalerylglycine [PMID 3707752]; Prothrombin [PMID 17466261]; S(8)-aminomethyldihydrolipoylprotein [PMID 15355973]; adenosine 5'-monophosphate [PMID 11980911]; ammonium [PMID 7916605].
glycine is produced from apo-[acyl-carrier protein] [PMID 17466261]; carbon dioxide [PMID 7916605]; coenzyme A(4-) [PMID 657530, 3707752, 3741411, 6884990, 7592562, 10079066 and 9 more]; glycochenodeoxycholate [PMID 6884990, 12810727]; glycocholate [PMID 3741411, 6884990, 10884298, 12239217, 12543708, 15026425]; glycolithocholate [PMID 11980911]; glycylglycine [PMID 4919261, 6993048, 12473676, 20178671]; glycylsarcosine [PMID 3293467, 4778946, 6746633, 7171621]; glyoxylate [PMID 1703535, 9038835, 9783918, 15240345]; guanidinoacetic acid [PMID 8547310]; leukotriene C4(2-) [PMID 12729612]; leukotriene D4 [PMID 3001504, 11160764]; ornithine [PMID 8547310]; sarcosine [PMID 10444331, 10642506].
glycine is used to produce (6S)-5,6,7,8-tetrahydrofolate(2-) [PMID 8505317, 8611185, 9038835]; 2-amino-3-oxoadipic acid [PMID 7592562]; 2beta,9xi-Dihydroxy-8-oxo-1(10),4,11(13)-germacratrien-12,6alpha-olide [PMID 9355730]; 5-aminolevulinic acid [PMID 2263504]; Apotransferrin [PMID 911815, 10049700, 10574970, 11389679, 11557028, 11564694 and 4 more]; Gly-Leu [PMID 964683, 4074331]; Gly-Phe; Gly-Pro [PMID 2317925, 14580160, 18340504]; L-2-amino-3-oxobutanoic acid [PMID 10712613]; L-Prolinylglycine [PMID 15552267]; L-serine [PMID 8505317, 8611185, 9038835]; Leu-Gly; N(1)-(5-phospho-D-ribosyl)glycinamide(1-); N-(2-methylbutanoyl)glycine [PMID 3707752]; N-arachidonoylglycinate [PMID 10079066, 10903396]; N-isobutyrylglycine [PMID 3707752]; N-isovalerylglycine [PMID 3707752]; Prothrombin [PMID 911815, 10049700, 10574970, 11389679, 11557028, 11564694 and 4 more]; S(8)-aminomethyldihydrolipoylprotein [PMID 15355973]; S-adenosyl-L-homocysteine [PMID 10843803, 11810299]; adenosine 5'-monophosphate [PMID 911815, 1874447, 1998498, 2176490, 2785919, 3170595 and 24 more]; ammonium [PMID 9038835]; apo-[acyl-carrier protein] [PMID 911815, 10049700, 10574970, 11389679, 11557028, 11564694 and 4 more]; coenzyme A(4-) [PMID 657530, 2263504, 3707752, 3741411, 6884990, 7592562 and 10 more]; glutathionate(1-).
glycine is used to produce glycochenodeoxycholate [PMID 6884990, 12810727]; glycocholate [PMID 3741411, 6884990, 10884298, 12239217, 12543708, 15026425]; glycolithocholate [PMID 11980911]; glycylglycine [PMID 4919261, 6993048, 12473676, 20178671]; glycylsarcosine [PMID 3293467, 4778946, 6746633, 7171621]; glyoxylate [PMID 9038835]; guanidinoacetic acid [PMID 8547310]; hydrogen peroxide [PMID 9038835]; leukotriene C4(2-) [PMID 12729612]; leukotriene D4 [PMID 3001504, 11160764]; ornithine [PMID 8547310]; sarcosine [PMID 10843803, 11810299]; thioredoxin dithiol [PMID 1874447, 1998498, 2176490, 2785919, 3170595, 10591208 and 8 more].
glycine reacts with (6R)-5,10-methylenetetrahydrofolate(2-) [PMID 8505317, 8611185, 9038835]; 2-methylbutanoyl-CoA(4-) [PMID 3707752]; 3-methylbut-2-enoyl-CoA(4-) [PMID 657530, 11406611]; 5-phospho-beta-D-ribosylaminium(1-); L-alanine [PMID 911815, 1874447, 1998498, 2176490, 2785919, 3170595 and 24 more]; L-argininium(1+) [PMID 911815, 8547310, 8602861, 8661012, 10049700, 10395894 and 16 more]; L-asparagine [PMID 911815, 1874447, 1998498, 2176490, 2785919, 3170595 and 23 more]; L-aspartate(1-) [PMID 911815, 1874447, 1998498, 2176490, 2785919, 3170595 and 23 more]; L-cysteine [PMID 911815, 1874447, 1998498, 2176490, 2785919, 3170595 and 23 more]; L-gamma-glutamyl-L-cysteinate(1-); L-glutamate(1-) [PMID 911815, 1874447, 1998498, 2176490, 2785919, 3170595 and 23 more]; L-glutamine [PMID 911815, 1874447, 1998498, 2176490, 2785919, 3170595 and 23 more]; L-histidine [PMID 911815, 1874447, 1998498, 2176490, 2785919, 3170595 and 23 more]; L-isoleucine [PMID 911815, 1874447, 1998498, 2176490, 2785919, 3170595 and 23 more]; L-leucine [PMID 911815, 964683, 1874447, 1998498, 2176490, 2785919 and 25 more]; L-lysinium(1+) [PMID 911815, 1874447, 1998498, 2176490, 2785919, 3170595 and 23 more]; L-methionine [PMID 911815, 1874447, 1998498, 2176490, 2785919, 3170595 and 23 more]; L-phenylalanine [PMID 911815, 1874447, 1998498, 2176490, 2785919, 3170595 and 23 more]; L-proline [PMID 911815, 1874447, 1998498, 2176490, 2317925, 2785919 and 27 more]; L-serine [PMID 911815, 1874447, 1998498, 2176490, 2785919, 3170595 and 23 more]; L-threonine [PMID 911815, 1874447, 1998498, 2176490, 2785919, 3170595 and 23 more]; L-tryptophan [PMID 911815, 1874447, 1998498, 2176490, 2785919, 3170595 and 23 more]; L-tyrosine [PMID 911815, 1874447, 1998498, 2176490, 2785919, 3170595 and 23 more]; L-valine [PMID 911815, 1874447, 1998498, 2176490, 2785919, 3170595 and 23 more]; S-adenosyl-L-methionine [PMID 10843803, 11810299].
glycine reacts with acetyl-CoA(4-) [PMID 10712613]; arachidonoyl-CoA(4-) [PMID 10079066, 10903396]; chenodeoxycholoyl-CoA [PMID 6884990, 12810727]; choloyl-CoA(4-) [PMID 3741411, 6884990, 10884298, 12239217, 12543708, 15026425]; isobutyryl-CoA(4-) [PMID 3707752]; isovaleryl-CoA(4-) [PMID 3707752]; leukotriene E4(1-) [PMID 3001504, 11160764]; leukotriene F4 [PMID 12729612]; lipoamide [PMID 15355973]; lipoylprotein [PMID 15355973]; lithocholate [PMID 11980911]; sarcosine [PMID 3293467, 4778946, 6746633, 7171621]; succinyl-CoA(5-) [PMID 2263504, 7592562].